MNXR175356: ATP:ceramide 1-phosphotransferase

Reaction: Ceramides + ATP = ADP + an N-acylsphing-4-enine 1-phosphate
Not balanced or not checked.
Compounds:
- Ceramides (MNXM1106783; seedM:cpd26685), C4H7NO3*2, charge 0, SMILES [*]C(=O)N[C@@H](CO)[C@@H]([*])O
- ATP (MNXM3; chebi:30616), C10H12N5O13P3, charge -4, SMILES NC1=NC=NC2=C1N=CN2[C@@H]1O[C@H](COP(=O)([O-])OP(=O)([O-])OP(=O)([O-])[O-])[C@@H](O)[C@H]1O
- ADP (MNXM40333; chebi:456216), C10H12N5O10P2, charge -3, SMILES NC1=NC=NC2=C1N=CN2[C@@H]1O[C@H](COP(=O)([O-])OP(=O)([O-])[O-])[C@@H](O)[C@H]1O
- an N-acylsphing-4-enine 1-phosphate (MNXM741442; chebi:57674), C19H35NO6P*, charge -2, SMILES [*]C(=O)N[C@@H](COP(=O)([O-])[O-])[C@H](O)/C=C/CCCCCCCCCCCCC
EC numbers: 2.7.1.138 (ceramide kinase)

The same reaction in each source database:
- ModelSEED rxn19285 (ATP:ceramide 1-phosphotransferase; CERAMIDE-KINASE-RXN.c; acylsphingosine kinase; ceramide kinase): ATP + Ceramides = ADP + H+ + Ceramide phosphate
